A KEGG ortholog group

[Reactions catalysed]
  Sulfoacetaldehyde + NAD+ + CoA <=> Sulfoacetyl-CoA + NADH + H+ (R13565)

[Pathways]
  Sulfoquinovose metabolism (map00566)

This ortholog is sulfoacetaldehyde dehydrogenase.
KEGG ortholog K28647
Symbol: sqwD
EC: 1.2.1.-

[Cross-references]
  COG: COG1012

[References]
  Chu R et al. A Variant of the Sulfoglycolytic Transketolase Pathway for the Degradation of Sulfoquinovose into Sulfoacetate. Appl Environ Microbiol 89:e0061723 (2023) PMID:37404184
